Ortholog: Orthopoxvirus protein F9
KEGG ortholog K24601
Symbol: F9

Pathways:
  Virion - Orthopoxvirus (map03268)

Functional classification:
  KEGG Orthology (KO) > Brite Hierarchies > Viral protein families > Viral proteins
  KEGG Orthology (KO) > Brite Hierarchies > Viral protein families > Viral fusion proteins
  Viral proteins > dsDNA viruses > Poxviridae
  Viral fusion proteins > Unclassified viral fusion proteins > Poxviridae

References:
  Medaglia ML et al. Genomic Analysis, Phenotype, and Virulence of the Historical Brazilian Smallpox Vaccine Strain IOC: Implications for the Origins and Evolutionary Relationships of Vaccinia Virus. J Virol 89:11909-25 (2015) doi:10.1128/JVI.01833-15
